Relations of Homo sapiens HSP90AB1 in Comparative Toxicogenomics Database, through Pathway Commons
Pathway Commons computed the links between genes from records about chemicals. Many just mean that two genes share a chemical or a treatment in the cited papers.

HSP90AB1 has its expression controlled by ESR1 [PMID 15223131]; INS [PMID 28628672]; NAT10 [PMID 35877022]; NFE2L2 [PMID 23023193].
HSP90AB1 has its state changed by CXCL8 [PMID 25435355, 28238931]; FLOT1 [PMID 22669515, 25895662]; FLOT2 [PMID 22669515, 25895662]; HSPA1A [PMID 25435355, 31730894]; NFE2L2 [PMID 21843634, 22895790, 28790194]; NQO1 [PMID 21156818, 22895790]; OGA; SOD2 [PMID 21156818, 22895790].
HSP90AB1 is affected by (Z)-3-butylidenephthalide [PMID 23770345]; 17beta-estradiol [PMID 15223131, 16514628, 22574217]; 2,2',5,5'-tetrachlorobiphenyl [PMID 21703328]; 3,3',4,4',5-pentachlorobiphenyl [PMID 21703328]; 3-isobutyl-1-methyl-7H-xanthine [PMID 28628672]; 4,4'-sulfonyldiphenol [PMID 28628672, 34186270]; Arsenic Trioxide [PMID 19364129, 20458559, 22521957, 25419056]; BAPTA [PMID 23836447]; Bisphenol B [PMID 34186270]; Cinobufagin [PMID 35447139]; Copper [PMID 24690739, 30911355]; FR900359 [PMID 37730182]; N(alpha)-methyl-L-tryptophan [PMID 31054353]; N-methyl-4-phenylpyridinium [PMID 24675778]; PCB138 [PMID 21703328]; Selenium [PMID 19244175]; Vitamin E [PMID 19244175]; acrylamide [PMID 28959563, 32763439]; afimoxifene [PMID 16514628]; aflatoxin B1 [PMID 27153756]; albendazole [PMID 16861626]; all-trans-retinoic acid [PMID 15498508, 17218384, 20530235, 28053092]; antimycin A [PMID 33512557]; atrazine [PMID 22378314]; benzo[a]pyrene [PMID 25435355, 27901495].
HSP90AB1 is affected by benzo[a]pyrene diol epoxide I [PMID 20018196]; beta-naphthoflavone [PMID 15240111, 32151702]; bisphenol A [PMID 15223131, 15229138, 25181051, 26063408, 28628672, 32145629 and 1 more]; bisphenol F [PMID 28628672, 34186270]; bortezomib [PMID 17895889]; butanal [PMID 26079696]; cadmium atom [PMID 24284285, 28115653]; cadmium dichloride [PMID 18560533, 23828170]; cadmium sulfate [PMID 12064557, 21783983]; caffeine [PMID 35688186]; cannabidiol [PMID 28025562]; chelator [PMID 30911355]; chloropicrin [PMID 26352163]; choline [PMID 17616785]; cobalt dichloride [PMID 17553155, 29355601]; copper(II) sulfate [PMID 19549813, 20599845]; coumarin [PMID 35688186]; cyclosporin A [PMID 20106945, 27989131]; deguelin [PMID 33512557]; dexamethasone [PMID 28628672]; disodium selenite [PMID 18175754]; disulfiram [PMID 24690739]; dopamine [PMID 24675778]; doxorubicin [PMID 29385562]; enzyme inhibitor [PMID 23301498].
HSP90AB1 is affected by fulvestrant [PMID 16514628]; geldanamycin [PMID 26705709]; indometacin [PMID 28628672]; ivermectin [PMID 16861626, 32959892]; lipopolysaccharide [PMID 22777745]; methyl methanesulfonate [PMID 23649840]; methylisothiazolinone [PMID 31629900]; motexafin gadolinium [PMID 16357179]; nickel dichloride [PMID 29355601]; paracetamol [PMID 11743745, 12958197, 21420995]; paraoxon [PMID 20931991]; pinosylvin [PMID 23333577]; polychlorobiphenyl [PMID 21334430]; potassium dichromate [PMID 23718831]; quercetin [PMID 11318950, 18095365, 19207037]; raloxifene hydrochloride [PMID 16514628]; retinoid [PMID 28886987]; ribonucleotide; rotenone [PMID 23186747, 33512557]; silicon dioxide [PMID 25895662]; sodium arsenite [PMID 12119132, 16014739, 16322246, 21925251]; tamibarotene [PMID 15498508]; tanespimycin; thimerosal [PMID 27188386]; thiostrepton [PMID 22321511].
HSP90AB1 is affected by triphenyltin analog [PMID 31634547]; troglitazone [PMID 19631733]; tunicamycin [PMID 29453283]; uranium atom [PMID 15672453]; usnic acid [PMID 22777745]; vorinostat [PMID 20543569, 27188386]; zinc acetate [PMID 16357179]; zinc pyrithione [PMID 21424779].
HSP90AB1 is in a complex with CHUK [PMID 14743216]; HIF1A; PTGES3.